Organism: Escherichia coli str. K-12 substr. MG1655
Source: CollecTF

Activated targets (15):
Operon b4015 to b4014
  - aceA (b4015), isocitrate lyase: site TGTAATGGATGTCACG at NC_000913.2:4217129-4217144, Beta-gal reporter assay, PSSM site search, qRT-PCR [RNA] [PMID:    15150239]
  - aceB (b4014), malate synthase A
- fumA (b1612), fumarase A: site CGTGAGCAATATCACG at NC_000913.2:1685210-1685225, Beta-gal reporter assay, PSSM site search, qRT-PCR [RNA] [PMID:    15150239]
- gltA (b0720), citrate synthase: site AGTGATCCAGGTCACG at NC_000913.2:754090-754105, Beta-gal reporter assay, PSSM site search, qRT-PCR [RNA] [PMID:    15150239]
- fdhD (b3895), sulfurtransferase for molybdenum cofactor sulfuration: site TGTGACAAATATCACA at NC_000913.2:4084071-4084086, Beta-gal reporter assay, PSSM site search, qRT-PCR [RNA] [PMID:    15150239]
- gatZ (b2095), putative tagatose-1,6-bisphosphate aldolase 2 chaperone: site CGAGATAACGATCACA at NC_000913.2:2175289-2175304, Beta-gal reporter assay, PSSM site search, qRT-PCR [RNA] [PMID:    15150239]; site TGTTTTCGATTTCAAA at NC_000913.2:2175244-2175259, Beta-gal reporter assay, PSSM site search, qRT-PCR [RNA] [PMID:    15150239]
- glpD (b3426), aerobic glycerol 3-phosphate dehydrogenase: site TGTTATACATATCACT at NC_000913.2:3559923-3559938, Beta-gal reporter assay, PSSM site search, qRT-PCR [RNA] [PMID:    15150239]; site GGTAATTGATTTCACT at NC_000913.2:3560894-3560909, Beta-gal reporter assay, PSSM site search, qRT-PCR [RNA] [PMID:    15150239]
- glpQ (b2239), glycerophosphoryl diester phosphodiesterase GlpQ: site CGCGATAGATTTCACG at NC_000913.2:2348710-2348725, Beta-gal reporter assay, PSSM site search, qRT-PCR [RNA] [PMID:    15150239]
- glpT (b2240), sn-glycerol 3-phosphate:phosphate antiporter: site TGTGCGGCAATTCACA at NC_000913.2:2350507-2350522, Beta-gal reporter assay, PSSM site search, qRT-PCR [RNA] [PMID:    15150239]
- malE (b4034), maltose ABC transporter periplasmic binding protein: site TGTAACAGAGATCACA at NC_000913.2:4244556-4244571, Beta-gal reporter assay, PSSM site search, qRT-PCR [RNA] [PMID:    15150239]
- malK (b4035), maltose ABC transporter ATP binding subunit: site TGTGATCTCTGTTACA at NC_000913.2:4244556-4244571, Beta-gal reporter assay, PSSM site search, qRT-PCR [RNA] [PMID:    15150239]
- mglB (b2150), D-galactose/methyl-galactoside ABC transporter periplasmic binding protein: site TGTGAGTGATTTCACA at NC_000913.2:2238622-2238637, Beta-gal reporter assay, PSSM site search, qRT-PCR [RNA] [PMID:    15150239]; site TGTGAAATCACTCACA at NC_000913.2:2238622-2238637, Beta-gal reporter assay, PSSM site search, qRT-PCR [RNA] [PMID:    15150239]
- aspA (b4139), aspartate ammonia-lyase: site CGTAATCTGGATCACT at NC_000913.2:4366488-4366503, Beta-gal reporter assay, PSSM site search, qRT-PCR [RNA] [PMID:    15150239]
- putP (b1015), proline:Na(+) symporter: site TGCTACGCATGTCACA at NC_000913.2:1078192-1078207, Beta-gal reporter assay, PSSM site search, qRT-PCR [RNA] [PMID:    15150239]
- tnaC (b3707), tnaAB operon leader peptide: site TGTGATTCGATTCACA at NC_000913.2:3886367-3886382, Beta-gal reporter assay, PSSM site search, qRT-PCR [RNA] [PMID:    15150239]; site TGTGAATCGAATCACA at NC_000913.2:3886367-3886382, Beta-gal reporter assay, PSSM site search, qRT-PCR [RNA] [PMID:    15150239]

Repressed targets (3):
- aceE (b0114), pyruvate dehydrogenase E1 component: site GGTGAAGGAGGTCACG at NC_000913.2:125290-125305, Beta-gal reporter assay, PSSM site search, qRT-PCR [RNA] [PMID:    15150239]
- ptsG (b1101), glucose-specific PTS enzyme IIBC component: site TTTGACGGCTATCACG at NC_000913.2:1156941-1156956, Beta-gal reporter assay, PSSM site search, qRT-PCR [RNA] [PMID:    15150239]; site CGTGATAGCCGTCAAA at NC_000913.2:1156941-1156956, Beta-gal reporter assay, PSSM site search, qRT-PCR [RNA] [PMID:    15150239]
- fis (b3261), DNA-binding transcriptional dual regulator Fis: site TTTTATAGGTGTCACA at NC_000913.2:3409647-3409662, Beta-gal reporter assay, PSSM site search, qRT-PCR [RNA] [PMID:    15150239]

Regulon: CRP regulon
Regulator gene: P0ACJ8, DNA-binding transcriptional dual regulator CRP
